Cross-talk of Dyrk1B in signaling pathways in development and disease
Mirk/Dyrk1B Kinase Inhibitors in Targeted Cancer Therapy. Nikolaos Kokkorakis, et al. Pharmaceutics. 2024 Apr;16(4). PMC11053710, F2

Cross-talk of Dyrk1B in signaling pathways in development and disease. Serum mitogens down-regulate Dyrk1B through the RAS/RAF/MEK/ERK signaling pathway. In turn, Dyrk1B is implicated in glucose homeostasis through the inhibition of the RAS–RAF–MEK pathway in metabolic syndrome which is accompanied by diabetes. In cancer, Dyrk1B is involved in a complex cross-talk with Hedgehog (Hh). Dyrk1B inhibits ‘canonical’ Hh signaling initiated by Smoothened, while it promotes ‘non-canonical’ Hh signaling and oncogenic Gli1 activity by promoting PI3K/mTOR/AKT signaling and PI3K–AKT-mediated stability of the Gli1 transcription factor. Conversely, activated AKT directly inhibits the expression of Dyrk1B. In cancer, oncogenic mutant RAS (KRAS) initiates the ‘non-canonical’ HH pathway through the activation of Dyrk1B, via an elusive mechanism, employing several RAS effectors such as RAF/MEK/ERK, PI3K/AKT, and RLF/RAL. Dashed lines represent indirect mechanisms and yellow star represents phosphorylation HH: Hedgehog; ERK: Extracellular signal-regulated kinases; SMO: Smoothened

Possible Homo sapiens genes, matched automatically to the figure's text: GLI2, PTCH1, GLI3, SMO, KRAS, MTOR, RLF, DYRK1B
